A schematic illustration of targeting the DDX5–mTORC1 axis by resveratrol
Resveratrol directly targets DDX5 resulting in suppression of the mTORC1 pathway in prostate cancer. T Taniguchi, et al. Cell Death Dis. 2016 May;7(5):e2211. PMC4917653, F7

A schematic illustration of targeting the DDX5–mTORC1 axis by resveratrol. DDX5 protein is overexpressed in castration-resistant prostate cancer and promotes cell survival and growth by activating mTORC1 signaling. Resveratrol directly binds to DDX5 protein and promotes degradation of DDX5 protein, leading to suppression of the mTORC1 pathway, cancer cell survival, and growth

Automatic matches of the figure's words to Homo sapiens gene names (unchecked): MTOR, DDX5, RPS6KB1, EIF4EBP1, RPTOR
